Organism: Homo sapiens

Regulation collected from pathway and interaction resources:
1. HNF4A (Hepatocyte nuclear factor 4-alpha) acts on [this gene product] [SPIKE; PMID 1639815]
2. Signalling regulators without a cited paper, each activates [this gene product]: APOA5, APOC2, CITED2, CREBBP, EP300, LPL, MED1, MTTP, NCOA1, NRIP1, P4HB, PPARGC1A, RXRA, RXRB, RXRG, SAR1B, SRA1 [Wang]
3. Signalling regulators without a cited paper, each inhibits [this gene product]: APOC3, JUN, PPARA, RELA, SP1, STAT5A, STAT5B [Wang]
4. HNF4A (Hepatocyte nuclear factor 4-alpha) induces transcription of [this gene product] [ARACNe-GTEx, DoRothEA-A, ExTRI, PAZAR, TRRUST, DoRothEA confidence A; PMID 1639815, 8369280, 9880489]
5. PPARA (Peroxisome proliferator-activated receptor alpha) induces transcription of [this gene product] [ExTRI, GEREDB, NTNU.Curated; PMID 10774955, 12118000, 7635967]
6. THRB (Thyroid hormone receptor beta) induces transcription of [this gene product] [ExTRI, NTNU.Curated; PMID 12959642, 9230055]
7. USF2 (Upstream stimulatory factor 2) induces transcription of [this gene product] [ExTRI, GEREDB, NTNU.Curated, RegNetwork, TRED, TRRUST, DoRothEA confidence A; PMID 12959642, 9880489]
8. CEBPA (CCAAT/enhancer-binding protein alpha) induces transcription of [this gene product] [ExTRI, NTNU.Curated, PAZAR, DoRothEA confidence D; PMID 8369280]
9. CEBPG (CCAAT/enhancer-binding protein gamma) induces transcription of [this gene product] [ExTRI, NTNU.Curated; PMID 8369280]
10. FOXP3 (Forkhead box protein P3) induces transcription of [this gene product] [ExTRI, NTNU.Curated; PMID 7918435]
11. HNF1A (Hepatocyte nuclear factor 1-alpha) induces transcription of [this gene product] [ExTRI, NTNU.Curated; PMID 8369280]
12. NR2F1 (COUP transcription factor 1) represses transcription of [this gene product] [TFactS, TRRD, TRRUST, DoRothEA confidence A; PMID 1639815]
13. NR2F2 (COUP transcription factor 2) activates (majority of sources) or inhibits [this gene product] [ExTRI, TFe, DoRothEA confidence A; PMID 1639815]
14. NR2F6 (Nuclear receptor subfamily 2 group F member 6) induces transcription of [this gene product] [ExTRI, TRRUST, DoRothEA confidence D; PMID 1639815]
15. PPARD (Peroxisome proliferator-activated receptor delta) induces transcription of [this gene product] [ExTRI, GEREDB, NTNU.Curated; PMID 18506377]
16. RXRA (Retinoic acid receptor RXR-alpha) induces transcription of [this gene product] [ENCODE-proximal, ExTRI, GEREDB, NTNU.Curated; PMID 12959642]
17. SREBF1 (Sterol regulatory element-binding protein 1) induces transcription of [this gene product] [ENCODE-proximal, ExTRI, NTNU.Curated; PMID 10364076]
18. SREBF2 (Sterol regulatory element-binding protein 2) induces transcription of [this gene product] [ExTRI, NTNU.Curated; PMID 9927745]
19. USF1 (Upstream stimulatory factor 1) induces transcription of [this gene product] [ExTRI, GEREDB, RegNetwork, TRED, TRRUST, DoRothEA confidence A; PMID 9880489]
20. Binding partners, no direction known: APOC1 [HPRD, SPIKE; PMID 6789904, 16189514]; APOD [BioGRID, HPRD, SPIKE; PMID 7918467, 16189514]; CATSPER1 [HuRI, InnateDB, IntAct; PMID 25416956, 29892012, 32296183]; PLTP [HPRD, SPIKE; PMID 9469594, 16189514]

Intercellular roles and location: cell surface ligand, extracellular, intracellular, ligand, secreted

Target: APOA2
Identifier: P02652
Protein name: Apolipoprotein A-II